MNXR165386: reaction in the MetaNetX namespace

Reaction: L-lysyl-[histone] (MNXM1091322) + S-adenosyl-L-methionine (MNXM1363767) = N(6)-methyl-L-lysyl-[histone] (MNXM1091323) + S-adenosyl-L-homocysteine (MNXM1102167)
Not balanced or not checked.
Compounds:
- L-lysyl-[histone] (MNXM1091322; rheaG:9845)
- S-adenosyl-L-methionine (MNXM1363767; chebi:59789), C15H23N6O5S, charge 1, SMILES C[S+](CC[C@H]([NH3+])C(=O)[O-])C[C@H]1O[C@@H](N2C=NC3=C2N=CN=C3N)[C@H](O)[C@@H]1O
- N(6)-methyl-L-lysyl-[histone] (MNXM1091323; rheaG:9846)
- S-adenosyl-L-homocysteine (MNXM1102167; chebi:57856), C14H20N6O5S, charge 0, SMILES NC1=NC=NC2=C1N=CN2[C@@H]1O[C@H](CSCC[C@H]([NH3+])C(=O)[O-])[C@@H](O)[C@H]1O

The same reaction in each source database:
- Rhea 10024: L-lysyl-[histone] + S-adenosyl-L-methionine = N(6)-methyl-L-lysyl-[histone] + S-adenosyl-L-homocysteine + H(+)
